superpathway of aromatic compound degradation via 3-oxoadipate in Acinetobacter baylyi ADP1
Subsystem of OptFlux repository model iAbaylyiV4, a genome-scale metabolic model of Acinetobacter baylyi ADP1. It holds 3 reactions and 2 genes.
The model file names no subsystems; reactions are grouped by the subsystem or pathway that their identifiers have in BiGG, VMH, KEGG or MetaCyc, so a group may be only a fragment of its pathway.

reaction | equation | compartment | EC | gene rule | PMID
shikimate dehydrogenase, pqq | pqq + shikimate <=> 3-dehydro-shikimate + pqqh2 | periplasm | - | ACIAD_RS07910 [ACIAD1716] | -
3-dehydroshikimate dehydratase | 3-dehydro-shikimate <=> h2o + protocatechuate | periplasm | - | ACIAD_RS07900 [ACIAD1714] | -
quinate dehydrogenase (pyrroloquinoline-quinone) | pqq + quinate <=> 3-dehydroquinate + pqqh2 | periplasm | - | ACIAD_RS07910 [ACIAD1716] | -

Genes: ACIAD_RS07900, ACIAD_RS07910